Regulon: SCO6194 regulon
Species: Streptomyces coelicolor A3(2)
Database: Abasy Atlas

Activated targets (1):
- SCO6195, acetyl-coenzyme A synthetase: strong evidence

Targets with no stated sign (1):
- SCO6196, acyl-CoA synthetase: weak evidence
